Reactions of EC class 2.3.1 outside named pathways (BKMS-react) (part 6 of 6)

- protein-long-chain fatty-acyl-lysine deacylase (NAD+) (EC 2.3.1.B41): NAD+ + [histone H3 peptide]-N6-acetyl-L-lysine9 = nicotinamide + [histone H3 peptide]-L-lysine9 + 2'-O-acetyl-ADP-ribose
   note: natural substrates, generic
   ids: BRENDA BS454435
- protein-lysine desuccinylase (NAD+) (EC 2.3.1.B43): NAD+ + [ATP synthase]-N6-succinyl-L-lysine = nicotinamide + [ATP synthase]-L-lysine + 2'-O-succinyl-ADP-ribose
   note: natural substrates
   ids: BRENDA BS454430
- protein-lysine desuccinylase (NAD+) (EC 2.3.1.B43): NAD+ + [glucose 6-phosphate dehydrogenase]-N6-succinyl-L-lysine = nicotinamide + [glucose 6-phosphate dehydrogenase]-L-lysine + 2'-O-succinyl-ADP-ribose
   note: natural substrates
   ids: BRENDA BS454431
- protein-lysine desuccinylase (NAD+) (EC 2.3.1.B43): NAD+ + [glutaminase]-N6-succinyl-L-lysine = nicotinamide + [glutaminase]-L-lysine + 2'-O-succinyl-ADP-ribose
   note: natural substrates
   ids: BRENDA BS454432
- protein-lysine desuccinylase (NAD+) (EC 2.3.1.B43): NAD+ + [histone H2B]-N6-succinyl-L-lysine9 = nicotinamide + [histone H2B]-L-lysine9 + 2'-O-succinyl-ADP-ribose
   note: natural substrates
   ids: BRENDA BS454433
- protein-long-chain fatty-acyl-lysine deacylase (NAD+) (EC 2.3.1.B41): NAD+ + [histone H3 peptide]-N6-acetyl-L-lysine18 = nicotinamide + [histone H3 peptide]-L-lysine18 + 2'-O-acetyl-ADP-ribose
   note: natural substrates, generic
   ids: BRENDA BS454434
- protein-lysine desuccinylase (NAD+) (EC 2.3.1.B43): NAD+ + [IDH2]-N6-succinyl-L-lysine = nicotinamide + [IDH2]-L-lysine + 2'-O-succinyl-ADP-ribose
   note: natural substrates
   ids: BRENDA BS454436
- protein-lysine desuccinylase (NAD+) (EC 2.3.1.B43): NAD+ + [pyruvate kinase M2]-N6-succinyl-L-lysine311 = nicotinamide + [pyruvate kinase M2]-L-lysine311 + 2'-O-succinyl-ADP-ribose
   note: natural substrates
   ids: BRENDA BS454438
- protein acetyllysine N-acetyltransferase (EC 2.3.1.286); protein-lysine desuccinylase (NAD+) (EC 2.3.1.B43): NAD+ + [histone H4]-N6-acetyl-L-lysine16 = nicotinamide + [histone H4]-L-lysine16 + 2'-O-acetyl-ADP-ribose
   note: natural substrates, protein
   ids: BRENDA BS429331
- 1-acylglycerophosphocholine O-acyltransferase (EC 2.3.1.23): acyl-CoA + 1-acyl-lysophosphatidylinositol = CoA + 1,2-diacyl-lysophosphatidylinositol
   note: natural substrates, generic
   ids: BRENDA BS454314
- 1-acylglycerophosphocholine O-acyltransferase (EC 2.3.1.23): acyl-CoA + 1-acyl-sn-lysophosphatidylcholine = CoA + 1,2-diacyl-sn-lysophosphatidylcholine
   note: natural substrates, generic
   ids: BRENDA BS454317
- 1-acylglycerophosphocholine O-acyltransferase (EC 2.3.1.23): acyl-CoA + 2-acyl-sn-lysophosphatidylglycerol = CoA + 1,2-diacyl-sn-lysophosphatidylglycerol
   note: natural substrates, generic
   ids: BRENDA BS454321
- 2-acylglycerophosphocholine O-acyltransferase (EC 2.3.1.62): acyl-CoA + 2-acyl-sn-glycero-3-phosphatidylcholine = CoA + 1,2-diacyl-sn-glycero-3-phosphatidylcholine
   note: natural substrates, generic
   ids: BRENDA BS454319
- 1-acylglycerophosphocholine O-acyltransferase (EC 2.3.1.23): acyl-CoA + 1-acyl-lysophosphatidylserine = CoA + 1,2-diacyl-lysophosphatidylserine
   note: natural substrates, generic
   ids: BRENDA BS454315
- 1-acylglycerophosphocholine O-acyltransferase (EC 2.3.1.23): acyl-CoA + 1-acyl-lysophosphatidylglycerol = CoA + 1,2-diacyl-lysophosphatidylglycerol
   note: natural substrates, generic
   ids: BRENDA BS454313
- 1-acylglycerol-3-phosphate O-acyltransferase (EC 2.3.1.51): acyl-CoA + 1-acyl-lysophosphatidic acid = CoA + 1,2-diacyl-lysophosphatidic acid
   note: natural substrates, generic
   ids: BRENDA BS454310
- diacylglycerol O-acyltransferase (EC 2.3.1.20): acyl-CoA + 1,2-dioleoyl-sn-glycerol = CoA + 1,2-oleoyl-3-acylglycerol
   note: natural substrates, generic
   ids: BRENDA BS434602
- 1-acylglycerol-3-phosphate O-acyltransferase (EC 2.3.1.51): acyl-CoA + 1-oleoyl-lysophosphatidic acid = CoA + 1-oleoyl-2-acyl-lysophosphatidic acid
   note: natural substrates, generic
   ids: BRENDA BS454318
- long-chain-alcohol O-fatty-acyltransferase (EC 2.3.1.75): acyl-CoA + long-chain fatty alcohol = CoA + long-chain fatty ester
   note: natural substrates, generic
   ids: BRENDA BS386210
- phospholipid:diacylglycerol acyltransferase (EC 2.3.1.158); diacylglycerol O-acyltransferase (EC 2.3.1.20): acyl-CoA + 1,2-diacyl-sn-glycerol = CoA + 1,2,3-triacylglycerol
   note: natural substrates, generic
   ids: BRENDA BS454309
- beta-ketoacyl-[acyl-carrier-protein] synthase III (EC 2.3.1.180): acyl-CoA + malonyl-[acyl-carrier protein] = acetoacyl-[acyl-carrier protein] + CoA + CO2
   note: natural substrates, generic, protein
   ids: BRENDA BS380458
- acetyl-CoA C-acyltransferase (EC 2.3.1.16): acyl-CoA + [acetyl-CoA C-acyltransferase]-L-cysteine = [acetyl-CoA C-acyltransferase]-S-acyl-L-cysteine + CoA
   note: natural substrates, generic
   ids: BRENDA BR52734
- 1-acylglycerophosphatidylinositol O-acyltransferase (EC 2.3.1.B46): a 1-acyl-sn-glycero-3-phospho-(1D-myo-inositol) + an acyl-CoA = a 1,2-diacyl-sn-glycero-3-phospho-(1D-myo-inositol) + CoA
   note: natural substrates, generic
   ids: BRENDA BR53150
- carnitine O-acetyltransferase (EC 2.3.1.7): acylcarnitine + CoASH = acyl-CoA + carnitine
   note: natural substrates, generic
   ids: BRENDA BS370334
- long-chain-alcohol O-fatty-acyltransferase (EC 2.3.1.75): acyl-CoA + long-chain diacylglycerol = CoA + long-chain triacylglycerol
   note: natural substrates, generic
   ids: BRENDA BS386209
- apolipoprotein N-acyltransferase (EC 2.3.1.269): phosphatidylethanolamine + [apolipoprotein]-S-1,2-diacyl-sn-glyceryl-L-cysteine = 1-lyso-phosphatidylethanolamine + [lipoprotein]-N-acyl-S-1,2-diacyl-sn-glyceryl-L-cysteine
   note: natural substrates, generic
   ids: BRENDA BS454461
- sphingoid base N-stearoyltransferase (EC 2.3.1.299): stearoyl-CoA + dihydroceramide = N-(stearoyl)-dihydroceramide + CoA
   note: natural substrates, generic
   ids: BRENDA BS454650
- 1-acylglycerophosphocholine O-acyltransferase (EC 2.3.1.23): stearoyl-CoA + 1-oleoyl-lysophosphatidylcholine = CoA + 1-oleoyl-2-stearoyl-lysophosphatidylcholine
   note: natural substrates
   ids: BRENDA BS454648
- sphingoid base N-stearoyltransferase (EC 2.3.1.299): stearoyl-CoA + NBD-labelled sphinganine = N-(stearoyl)-sphinganine + CoA
   note: natural substrates
   ids: BRENDA BS454652
- ultra-long-chain ceramide synthase (EC 2.3.1.298): fatty acyl-CoA + dihydrosphingosine = ceramide + CoA
   note: natural substrates, generic
   ids: BRENDA BS448580
- dolichol O-acyltransferase (EC 2.3.1.123): stearoyl-CoA + dolichol = CoA + dolichyl stearate
   note: natural substrates, polymer
   ids: BRENDA BS320389
- 2-acylglycerol O-acyltransferase (EC 2.3.1.22): monoacylglycerol + fatty acyl-CoA = diacylglycerol + CoA
   note: natural substrates, generic
   ids: BRENDA BS407276
- rosmarinate synthase (EC 2.3.1.140): caffeoyl-CoA + 3-(4-hydroxyphenyl)lactate = CoA + 2-O-caffeoyl-3-(4-hydroxyphenyl)lactate
   note: natural substrates
   ids: BRENDA BS320506
- rosmarinate synthase (EC 2.3.1.140): caffeoyl-CoA + 3-(3,4-dihydroxyphenyl)lactate = CoA + rosmarinate
   note: natural substrates
   ids: BRENDA BS320505
- acyl-Kdo2-lipid IVA acyltransferase (EC 2.3.1.243): a tetradecanoyl-[acyl-carrier protein] + (3-deoxy-alpha-D-manno-oct-2-ulopyranosylonate)-(2->4)-(3-deoxy-alpha-D-manno-oct-2-ulopyranosylonate)-(2->6)-2-deoxy-2-[[(3R)-3-dodecanoyloxytetradecanoyl]amino]-3-O-[(3R)-3-hydroxytetradecanoyl]-4-O-phosphono-beta-D-glucopyranosyl-(1->6)-2-deoxy-3-O-[(3R)-3-hydroxytetradecanoyl]-2-[[(3R)-3-hydroxytetradecanoyl]amino]-1-O-phosphono-alpha-D-glucopyranose = (3-deoxy-alpha-D-manno-oct-2-ulopyranosylonate)-(2->4)-(3-deoxy-alpha-D-manno-oct-2-ulopyranosylonate)-(2->6)-2-deoxy-2-[[(3R)-3-(dodecanoyloxy)tetradecanoyl]amino]-3-O-[(3R)-3-(tetradecanoyloxy)tetradecanoyl]-4-O-phosphono-beta-D-glucopyranosyl-(1->6)-2-deoxy-3-O-[(3R)-3-hydroxytetradecanoyl]-2-[[(3R)-3-hydroxytetradecanoyl]amino]-1-O-phosphono-alpha-D-glucopyranose + an [acyl-carrier protein]
   note: natural substrates, protein
   ids: BRENDA BS427338
- Kdo2-lipid IVA palmitoleoyltransferase (EC 2.3.1.242): a palmitoleoyl-[acyl-carrier protein] + (3-deoxy-alpha-D-manno-oct-2-ulopyranosylonate)-(2->4)-(3-deoxy-alpha-D-manno-oct-2-ulopyranosylonate)-(2->6)-2-deoxy-2-[[(3R)-3-hydroxytetradecanoyl]amino]-3-O-[(3R)-3-hydroxytetradecanoyl]-4-O-phosphono-beta-D-glucopyranosyl-(1->6)-2-deoxy-3-O-[(3R)-3-hydroxytetradecanoyl]-2-[[(3R)-3-hydroxytetradecanoyl]amino]-1-O-phosphono-alpha-D-glucopyranose = (3-deoxy-alpha-D-manno-oct-2-ulopyranosylonate)-(2->4)-(3-deoxy-alpha-D-manno-oct-2-ulopyranosylonate)-(2->6)-2-deoxy-2-[[(3R)-3-((9Z)-hexadec-9-enoyloxy)tetradecanoyl]amino]-3-O-[(3R)-3-hydroxytetradecanoyl]-4-O-phosphono-beta-D-glucopyranosyl-(1->6)-2-deoxy-3-O-[(3R)-3-hydroxytetradecanoyl]-2-[[(3R)-3-hydroxytetradecanoyl]amino]-1-O-phosphono-alpha-D-glucopyranose + an [acyl-carrier protein]
   note: natural substrates, protein
   ids: BRENDA BR51109
- acyl-[acyl-carrier protein]—UDP-2-acetamido-3-amino-2,3-dideoxy-alpha-D-glucopyranose N-acyltransferase (EC 2.3.1.305): a (3R)-3-hydroxyacyl-[acyl-carrier protein] + UDP-2-acetamido-3-amino-2,3-dideoxy-alpha-D-glucopyranose = an [acyl-carrier protein] + a UDP-2-acetamido-2,3-dideoxy-3-([(3R)-3-hydroxyacyl]amino)-alpha-D-glucopyranose
   note: natural substrates, protein
   ids: BRENDA BR53355
- lipoyl(octanoyl) transferase (EC 2.3.1.181): an octanoyl-[acyl-carrier protein] + glycine cleavage system protein = glycine cleavage system protein-N6-(octanoyl)lysine + an [acyl-carrier protein]
   note: natural substrates, protein
   ids: BRENDA BS419348
- lipoyl(octanoyl) transferase (EC 2.3.1.181): octanoyl-[acyl-carrier protein] + apo-H protein = APO H-protein N6-(octanoyl)lysine + acyl-carrier protein
   note: natural substrates, protein
   ids: BRENDA BS378719
- acyl-[acyl-carrier protein]—UDP-2-acetamido-3-amino-2,3-dideoxy-alpha-D-glucopyranose N-acyltransferase (EC 2.3.1.305): (3R)-3-hydroxydecanoyl-[acyl-carrier protein] + UDP-2-acetamido-3-amino-2,3-dideoxy-alpha-D-glucopyranose = acyl-carrier protein + UDP-2-acetamido-2,3-dideoxy-3-[[(3R)-3-hydroxydecanoyl]amino]-alpha-D-glucopyranose
   note: natural substrates, protein
   ids: BRENDA BS460041
- acyl-[acyl-carrier protein]—UDP-2-acetamido-3-amino-2,3-dideoxy-alpha-D-glucopyranose N-acyltransferase (EC 2.3.1.305): (3R)-3-hydroxylauroyl-[acyl-carrier protein] + UDP-2-acetamido-3-amino-2,3-dideoxy-alpha-D-glucopyranose = acyl-carrier protein + UDP-2-acetamido-2,3-dideoxy-3-[[(3R)-3-hydroxylauroyl]amino]-alpha-D-glucopyranose
   note: natural substrates, generic, protein
   ids: BRENDA BS460042
- acyl-[acyl-carrier protein]—UDP-2-acetamido-3-amino-2,3-dideoxy-alpha-D-glucopyranose N-acyltransferase (EC 2.3.1.305): (3R)-3-hydroxymyristoyl-[acyl-carrier protein] + UDP-2-acetamido-3-amino-2,3-dideoxy-alpha-D-glucopyranose = acyl-carrier protein + UDP-2-acetamido-2,3-dideoxy-3-[[(3R)-3-hydroxymyristoyl]amino]-alpha-D-glucopyranose
   note: natural substrates, protein
   ids: BRENDA BS460043
- acyl-[acyl-carrier-protein]-UDP-N-acetylglucosamine O-acyltransferase (EC 2.3.1.129): (R)-3-hydroxydodecanoyl-[acyl-carrier protein] + UDP-2-acetamido-3-amino-2,3-dideoxy-alpha-D-glucopyranose = [acyl-carrier protein] + UDP-3-N-(3-hydroxydodecanoyl)-2-acetamido-3-amino-2,3-dideoxy-alpha-D-glucopyranose
   note: natural substrates, protein
   ids: BRENDA BS374961
- acyl-[acyl-carrier-protein]-UDP-N-acetylglucosamine O-acyltransferase (EC 2.3.1.129): (R)-3-hydroxytetradecanoyl-[acyl-carrier protein] + UDP-2-acetamido-3-amino-2,3-dideoxy-alpha-D-glucopyranose = [acyl-carrier protein] + UDP-3-N-(3-hydroxytetradecanoyl)-2-acetamido-3-amino-2,3-dideoxy-alpha-D-glucopyranose
   note: natural substrates, protein
   ids: BRENDA BS374962
- UDP-3-O-(3-hydroxyacyl)glucosamine N-acyltransferase (EC 2.3.1.191): (3R)-3-hydroxyarachidonoyl-[acyl-carrier protein] + UDP-3-O-((3R)-3-hydroxymyristoyl)-alpha-D-glucosamine = UDP-2-N-((3R)-3-hydroxyarachidonoyl)-3-O-((3R)-3-hydroxymyristoyl)-alpha-D-glucosamine + holo-[acyl-carrier protein]
   note: natural substrates, protein
   ids: BRENDA BS402282
- ultra-long-chain ceramide synthase (EC 2.3.1.298): sphingosine + montanoyl-CoA = N-montanoylsphingosine + CoA
   note: natural substrates
   ids: BRENDA BS448962
- sphingosine N-acyltransferase (EC 2.3.1.24); very-long-chain ceramide synthase (EC 2.3.1.297); ultra-long-chain ceramide synthase (EC 2.3.1.298): sphingosine + cerotoyl-CoA = N-cerotoylsphingosine + CoA
   note: natural substrates
   ids: BRENDA BS448958
- sphingosine N-acyltransferase (EC 2.3.1.24); very-long-chain ceramide synthase (EC 2.3.1.297); ultra-long-chain ceramide synthase (EC 2.3.1.298): sphingosine + eicosanoyl-CoA = N-eicosanoylsphingosine + CoA
   note: natural substrates
   ids: BRENDA BS448959
- sphingosine N-acyltransferase (EC 2.3.1.24); very-long-chain ceramide synthase (EC 2.3.1.297); ultra-long-chain ceramide synthase (EC 2.3.1.298): sphingosine + lignoceroyl-CoA = N-lignoceroylsphingosine + CoA
   note: natural substrates
   ids: BRENDA BS448961
- very-long-chain ceramide synthase (EC 2.3.1.297): sphingosine + nervonoyl-CoA = N-nervonoylsphingosine + CoA
   note: natural substrates
   ids: BRENDA BS448963
- apolipoprotein N-acyltransferase (EC 2.3.1.269): a phosphoglycerolipid + an [apolipoprotein]-S-1,2-diacyl-sn-glyceryl-L-cysteine = a 1-lyso-phosphoglycerolipid + a [lipoprotein]-N-acyl-S-1,2-diacyl-sn-glyceryl-L-cysteine
   note: natural substrates, generic
   ids: BRENDA BR52409
- phosphatidylcholine-sterol O-acyltransferase (EC 2.3.1.43): phosphatidylcholine + cerebrosterol = 1-acylglycerophosphocholine + cerebrosteryl ester
   note: natural substrates, generic
   ids: BRENDA BS434718
- 1-acylglycerophosphocholine O-acyltransferase (EC 2.3.1.23): arachidonoyl-CoA + 1-acyl-sn-glycero-3-phosphocholine = CoA + 1-acyl-2-arachidonoyl-sn-glycero-3-phosphocholine
   note: natural substrates, generic
   ids: BRENDA BS320729
- 1-acylglycerol-3-phosphate O-acyltransferase (EC 2.3.1.51): lauroyl-CoA + 1-lauroyl-sn-glycerol 3-phosphate = CoA + 1,2-dilauroyl-sn-glycerol 3-phosphate
   note: natural substrates
   ids: BRENDA BS434686
- poly[(R)-3-hydroxyalkanoate] polymerase (EC 2.3.1.304): (R)-3-hydroxybutanoyl-CoA + [(R)-3-hydroxybutanoate]n = [(R)-3-hydroxybutanoate]n+1 + CoA
   note: natural substrates, generic, polymer
   ids: BRENDA BR48953
- 6-deoxyerythronolide-B synthase (EC 2.3.1.94): 6 methylmalonyl-CoA + propionyl-CoA + 6 NADPH + 6 H+ = 6-deoxyerythronolide b + 7 CoA + 6 CO2 + H2O + 6 NADP+
   note: natural substrates
   ids: BRENDA BS321497
- brefelding octaketide synthase (EC 2.3.1.B39): 8 malonyl-CoA + 4 NADPH + 16 H+ = 8 CoA + (2E,4E,10E)-15-hydroxyhexadeca-2,4,10-trienoic acid + 8 CO2 + 4 NADP+ + 6 H2O
   note: natural substrates
   ids: BRENDA BS434571
- brefelding octaketide synthase (EC 2.3.1.B39): 9 malonyl-CoA + 5 NADPH + 19 H+ = 9 CoA + (4E,6Z,12E)-17-hydroxyoctadeca-4,6,12-trienoic acid + 9 CO2 + 5 NADP+ + 7 H2O
   note: natural substrates
   ids: BRENDA BS434573
- caliceamicin octaketide synthase (EC 2.3.1.B40): 8 malonyl-CoA + NADPH + H+ = 8 CoA + (4E,6E,8E,10E,12E,14E)-3-hydroxyhexadeca-4,6,8,10,12,14-hexaenoic acid + 8 CO2 + NADP+ + H2O
   note: natural substrates
   ids: BRENDA BR51687
- lovastatin nonaketide synthase (EC 2.3.1.161): acetyl-CoA + 8 malonyl-CoA + 11 NADPH + S-adenosyl-L-methionine + 11 H+ = dihydromonacolin L + 9 CoA + 8 CO2 + 11 NADP+ + S-adenosyl-L-homocysteine + 6 H2O
   note: natural substrates
   ids: BRENDA BS289661
- 2-methylbutanoate polyketide synthase (EC 2.3.1.244): acetyl-CoA + malonyl-CoA + [2-methylbutanoate polyketide synthase] + 2 NADPH + 2 H+ + S-adenosyl-L-methionine = (S)-2-methylbutanoyl-[2-methylbutanoate polyketide synthase] + 2 CoA + CO2 + 2 NADP+ + S-adenosyl-L-homocysteine + H2O
   note: natural substrates, generic, protein
   ids: BRENDA BS430857
- 2-methylbutanoate polyketide synthase (EC 2.3.1.244): 2 malonyl-CoA + [2-methylbutanoate polyketide synthase] + 2 NADPH + 3 H+ + S-adenosyl-L-methionine = (S)-2-methylbutanoyl-[2-methylbutanoate polyketide synthase] + 2 CoA + 2 CO2 + 2 NADP+ + S-adenosyl-L-homocysteine + H2O
   note: natural substrates, generic, protein
   ids: BRENDA BR51303
- lovastatin nonaketide synthase (EC 2.3.1.161): 9 malonyl-CoA + 11 NADPH + 10 H+ + S-adenosyl-L-methionine + holo-[lovastatin nonaketide synthase] = dihydromonacolin L-[lovastatin nonaketide synthase] + 9 CoA + 9 CO2 + 11 NADP+ + S-adenosyl-L-homocysteine + 6 H2O
   note: natural substrates, protein
   ids: BRENDA BR40582
- mycocerosate synthase (EC 2.3.1.111): eicosanoyl-CoA + 4 methylmalonyl-CoA + 8 NADPH + 8 H+ = tetramethyl-branched mycocerosoyl-CoA + 4 CoA + 4 CO2 + 8 NADP+ + 4 H2O
   note: natural substrates
   ids: BRENDA BS320304
- mycocerosate synthase (EC 2.3.1.111): a long-chain acyl-[mycocerosic acid synthase] + 4 methylmalonyl-CoA + 8 NADPH + 8 H+ = a tetramethylated-mycocerosoyl-[mycocerosate synthase] + 4 CoA + 4 CO2 + 8 NADP+ + 4 H2O
   note: natural substrates, generic
   ids: BRENDA BR51596
- mycocerosate synthase (EC 2.3.1.111): a long-chain acyl-[mycocerosic acid synthase] + 3 methylmalonyl-CoA + 6 NADPH + 6 H+ = a trimethylated-mycocerosoyl-[mycocerosate synthase] + 3 CoA + 3 CO2 + 6 NADP+ + 3 H2O
   note: natural substrates, generic
   ids: BRENDA BR43976
- mycolipanoate synthase (EC 2.3.1.252): a long-chain acyl-CoA + 3 (S)-methylmalonyl-CoA + 6 NADPH + 6 H+ + holo-[mycolipanoate synthase] = mycolipanoyl-[mycolipanoate synthase] + 4 CoA + 3 CO2 + 6 NADP+ + 3 H2O
   note: natural substrates, generic
   ids: BRENDA BR51705
- mycolipanoate synthase (EC 2.3.1.252): a long-chain acyl-CoA + 3 (R)-methylmalonyl-CoA + 6 NADPH + 6 H+ + holo-[mycolipanoate synthase] = mycolipanoyl-[mycolipanoate synthase] + 4 CoA + 3 CO2 + 6 NADP+ + 3 H2O
   note: natural substrates, generic
   ids: BRENDA BS434574
- (4-hydroxyphenyl)alkanoate synthase (EC 2.3.1.261): 4-hydroxybenzoyl-[4-hydroxyphenylalkanoate synthase] + 9 malonyl-CoA + 18 NADPH + 18 H+ + holo-[4-hydroxyphenylalkanoate synthase] = 19-(4-hydroxyphenyl)nonadecanoyl-[4-hydroxyphenylalkanoate synthase] + 9 CO2 + 9 CoA + 18 NADP+ + 9 H2O
   note: natural substrates, generic
   ids: BRENDA BS438110
- (4-hydroxyphenyl)alkanoate synthase (EC 2.3.1.261): 4-hydroxybenzoyl-[(4-hydroxyphenyl)alkanoate synthase] + 9 malonyl-CoA + 18 NADPH + 18 H+ + holo-[(4-hydroxyphenyl)alkanoate synthase] = 19-(4-hydroxyphenyl)nonadecanoyl-[(4-hydroxyphenyl)alkanoate synthase] + 9 CO2 + 9 CoA + 18 NADP+ + 9 H2O
   note: natural substrates
   ids: BRENDA BR51961
- mycoketide-CoA synthase (EC 2.3.1.295): a medium-chain acyl-CoA + 5 malonyl-CoA + 5 (S)-methylmalonyl-CoA + 22 NADPH + 22 H+ = a mycoketide-CoA + 10 CO2 + 10 CoA + 22 NADP+ + 11 H2O
   note: natural substrates, generic
   ids: BRENDA BR52917
- (phenol)carboxyphthiodiolenone synthase (EC 2.3.1.292): 3 malonyl-CoA + 2 (S)-methylmalonyl-CoA + icosanoyl-[(phenol)carboxyphthiodiolenone synthase] + 5 NADPH = C32-carboxyphthiodiolenone-[(phenol)carboxyphthiodiolenone synthase] + 5 CoA + 5 NADP+ + 5 CO2 + 2 H2O
   note: natural substrates
   ids: BRENDA BR52911
- (phenol)carboxyphthiodiolenone synthase (EC 2.3.1.292): 3 malonyl-CoA + 2 (S)-methylmalonyl-CoA + docosanoyl-[(phenol)carboxyphthiodiolenone synthase] + 5 NADPH = C34-carboxyphthiodiolenone-[(phenol)carboxyphthiodiolenone synthase] + 5 CoA + 5 NADP+ + 5 CO2 + 2 H2O
   note: natural substrates
   ids: BRENDA BR52912
- lovastatin nonaketide synthase (EC 2.3.1.161): (4E,6E)-2-methyl-3-oxoocta-4,6-dienoyl-S-ACP + NADPH + H+ = (4E,6E)-2-methyl-3-hydroxyocta-4,6-dienoyl-S-ACP + NADP+
   note: natural substrates
   ids: BRENDA BS434495
- lovastatin nonaketide synthase (EC 2.3.1.161): 3-oxohexanoyl-N-acetylcysteamine + NADPH + H+ = 3-hydroxyhexanoyl-N-acetylcysteamine + NADP+
   note: natural substrates
   ids: BRENDA BS434548
- lovastatin nonaketide synthase (EC 2.3.1.161): 2-methyl-3-oxohexanoyl-N-acetylcysteamine + NADPH + H+ = 3-hydroxy-2-methylhexanoyl-N-acetylcysteamine + NADP+
   note: natural substrates
   ids: BRENDA BS434523
- lipoyl amidotransferase (EC 2.3.1.200): [glycine cleavage system H]-N6-lipoyl-L-lysine + a [lipoyl-carrier protein] = glycine cleavage system H + a [lipoyl-carrier protein]-N6-lipoyl-L-lysine
   note: natural substrates, generic, protein
   ids: BRENDA BR50005
- octanoyl-[GcvH]:protein N-octanoyltransferase (EC 2.3.1.204): [glycine cleavage system H]-N6-octanoyl-L-lysine + a [lipoyl-carrier protein] = glycine cleavage system H + a [lipoyl-carrier protein]-N6-octanoyl-L-lysine
   note: natural substrates, generic, protein
   ids: BRENDA BR50006
- lipid IVA palmitoyltransferase (EC 2.3.1.251): 1-palmitoyl-2-acyl-sn-glycero-3-phosphocholine + hexa-acyl lipid A = 2-acyl-sn-glycero-3-phosphocholine + hepta-acyl lipid A
   note: natural substrates, generic
   ids: BRENDA BR51520
- glycosyl-4,4'-diaponeurosporenoate acyltransferase (EC 2.3.1.B26): beta-D-glucosyl 4,4'-diaponeurosporenoate + 12-methyltetradecanoate = staphyloxanthin + H2O
   note: natural substrates
   ids: BRENDA BR50646
- branched-chain beta-ketoacyl-[acyl-carrier-protein] synthase (EC 2.3.1.300): 3-methylbutanoyl-CoA + malonyl-[acyl-carrier protein] = ethyl-3-oxohexanoyl-[acyl-carrier-protein] + CoA + CO2
   note: natural substrates, generic, protein
   ids: BRENDA BS458462
- chlorogenate caffeoyltransferase (EC 2.3.1.B33): 2 chlorogenic acid = 1,5-dicaffeoylquinic acid + quinate
   note: natural substrates
   ids: BRENDA BR51684
- chlorogenate caffeoyltransferase (EC 2.3.1.B33): 2 chlorogenic acid = 4,5-dicaffeoylquinic acid + quinate
   note: natural substrates
   ids: BRENDA BR51907
- chlorogenate caffeoyltransferase (EC 2.3.1.B33): 2 chlorogenic acid = 3,5-dicaffeoylquinic acid + quinate
   note: natural substrates
   ids: BRENDA BR51906
- chlorogenate-glucarate O-hydroxycinnamoyltransferase (EC 2.3.1.98): 5-O-caffeoylquinic acid + galactaric acid = quinate + caffeoylgalactaric acid
   note: natural substrates
   ids: BRENDA BS321553
- chlorogenate-glucarate O-hydroxycinnamoyltransferase (EC 2.3.1.98): 5-O-caffeoylquinic acid + glucaric acid = quinate + caffeoylglucaric acid
   note: natural substrates
   ids: BRENDA BS321552
- beta-ketoacyl-[acyl-carrier-protein] synthase I (EC 2.3.1.41): cis-3-decenoyl-[acyl-carrier protein] + malonyl-[acyl-carrier protein] = 3-oxo-cis-5-dodecenoyl-[acyl-carrier protein] + acyl-carrier protein
   note: natural substrates, protein
   ids: BRENDA BS407181
- meromycolic acid 3-oxoacyl-(acyl carrier protein) synthase II (EC 2.3.1.294): (Z)-hexadec-11-enoyl-[acyl-carrier protein] + malonyl-[acyl-carrier protein] = (Z)-3-oxooctadec-13-enoyl-[acyl-carrier protein] + CO2 + [acyl-carrier protein]
   note: natural substrates, protein
   ids: BRENDA BR48669
- branched-chain beta-ketoacyl-[acyl-carrier-protein] synthase (EC 2.3.1.300): isobutanoyl-CoA + malonyl-[acyl-carrier protein] = 5-methyl-3-oxohexanoyl-[acyl-carrier-protein] + CoA + CO2
   note: natural substrates, protein
   ids: BRENDA BS458652
- beta-ketoacyl-[acyl-carrier-protein] synthase I (EC 2.3.1.41): 4-hexadecenoyl-[acyl-carrier protein] + malonyl-[acyl-carrier protein] = 3-oxo-6-octadecenoyl-[acyl-carrier protein] + CO2 + [acyl-carrier protein]
   note: natural substrates, protein
   ids: BRENDA BS320879
- meromycolic acid 3-oxoacyl-(acyl carrier protein) synthase II (EC 2.3.1.294): an ultra-long-chain di-unsaturated acyl-[acyl-carrier protein] + a malonyl-[acyl-carrier protein] = an ultra-long-chain di-unsaturated 3-oxo-fatty acyl-[acyl-carrier protein] + CO2 + a holo-[acyl-carrier protein]
   note: natural substrates, generic, protein
   ids: BRENDA BR52916
- meromycolic acid 3-oxoacyl-(acyl carrier protein) synthase I (EC 2.3.1.293): an ultra-long-chain mono-unsaturated acyl-[acyl-carrier protein] + a malonyl-[acyl-carrier protein] = an ultra-long-chain mono-unsaturated 3-oxo-fatty acyl-[acyl-carrier protein] + CO2 + a holo-[acyl-carrier protein]
   note: natural substrates, generic, protein
   ids: BRENDA BR52915
- beta-ketoacyl-[acyl-carrier-protein] synthase II (EC 2.3.1.179): a (Z)-hexadec-9-enoyl-[acyl-carrier protein] + a malonyl-[acyl-carrier protein] = a (Z)-3-oxooctadec-11-enoyl-[acyl-carrier protein] + CO2 + an [acyl-carrier protein]
   note: natural substrates, generic, protein
   ids: BRENDA BR53190
- beta-ketoacyl-[acyl-carrier-protein] synthase II (EC 2.3.1.179): a (Z)-hexadec-9-enoyl-[acyl-carrier protein] + a malonyl-[acyl-carrier protein] = a (Z)-3-oxooctadeca-11-enoyl-[acyl-carrier protein] + CO2 + an [acyl-carrier protein]
   note: natural substrates, generic, protein
   ids: BRENDA BS454214
- acetyl-CoA C-acyltransferase (EC 2.3.1.16): [acetyl-CoA C-acyltransferase]-S-acyl-L-cysteine + acetyl-CoA = 3-oxoacyl-CoA + [acetyl-CoA C-acyltransferase]-L-cysteine
   note: natural substrates, generic
   ids: BRENDA BR52733
- bisdemethoxycurcumin synthase (EC 2.3.1.211): 2 cinnamoyl-CoA + malonyl-CoA + H2O = 3 CoA + dicinnamoylmethane + 2 CO2
   note: natural substrates
   ids: BRENDA BS421780
- anthocyanin 5-(6'''-hydroxycinnamoyltransferase) (EC 2.3.1.153); anthocyanin 5-O-glucoside 6'''-O-malonyltransferase (EC 2.3.1.172): malonyl-CoA + malvin = CoA + malvidin 3-O-beta-D-glucoside 5-O-(6-O-malonyl)-beta-D-glucoside
   note: natural substrates
   ids: BRENDA BS397725
- acetyl-S-ACP:malonate ACP transferase (EC 2.3.1.187): malonyl-CoA + dephospho-CoA = CoA + malonyl-dephospho-CoA
   note: natural substrates
   ids: BRENDA BS394911
- 2-heptyl-4(1H)-quinolone synthase (EC 2.3.1.230): malonyl-CoA + 2-aminobenzoyl-CoA = 2 CoA + 4-hydroxy-2(1H)-quinolone + CO2
   note: natural substrates
   ids: BRENDA BS422003
- 4-hydroxycoumarin synthase (EC 2.3.1.208): malonyl-CoA + 3-hydroxybenzoyl-CoA = 2 CoA + 2-oxabicyclo[4.3.1]deca-1(10),6,8-triene-3,5-dione + CO2
   note: natural substrates
   ids: BRENDA BS419455
- anthocyanin 5-O-glucoside 6'''-O-malonyltransferase (EC 2.3.1.172): malonyl-CoA + cyanidin 3-O-[[2-O-beta-D-xylosyl]-6-O-(6-O-(4-coumaroyl)-beta-D-glucoside)] 5-O-beta-D-glucoside = CoA + cyanidin 3-O-[[2-O-beta-D-xylosyl]-6-O-(6-O-(4-coumaroyl)-beta-D-glucoside)] 5-O-(6-O-malonyl)-beta-D-glucoside
   note: natural substrates
   ids: BRENDA BS424899
- anthocyanin 5-O-glucoside 6'''-O-malonyltransferase (EC 2.3.1.172): malonyl-CoA + cyanidin 3-O-[[2-O-(2-O-sinapoyl)-beta-D-xylosyl]-6-O-(6-O-(4-coumaroyl)-beta-D-glucoside)] 5-O-beta-D-glucoside = CoA + cyanidin 3-O-[[2-O-(2-O-sinapoyl)-beta-D-xylosyl]-6-O-(6-O-(4-coumaroyl)-beta-D-glucoside)] 5-O-(6-O-malonyl)-beta-D-glucoside
   note: natural substrates
   ids: BRENDA BS424898
- bisdemethoxycurcumin synthase (EC 2.3.1.211): 2 feruloyl-CoA + malonyl-CoA + H2O = 3 CoA + curcumin + 2 CO2
   note: natural substrates
   ids: BRENDA BS421781
- chalcone synthase (EC 2.3.1.74): caffeoyl-CoA + 3 malonyl-CoA = eriodictyol + 4 CoA + 3 CO2
   note: natural substrates
   ids: BRENDA BS321285
- flavonol-3-O-beta-glucoside O-malonyltransferase (EC 2.3.1.116): malonyl-CoA + kaempferol 3-O-glucoside = CoA + kaempferol 3-O-glucoside malonylester
   note: natural substrates
   ids: BRENDA BS320344
- carboxymethylproline synthase (EC 2.3.1.226): malonyl-CoA + L-glutamate-gamma-semialdehyde = CoA + (2S,5S)-5-carboxymethylproline + CO2
   note: natural substrates
   ids: BRENDA BS422004
- octaketide synthase (EC 2.3.1.B25): 16 malonyl-CoA + 28 H+ = 16 CoA + 2,7-dihydroxy-5-[(4-hydroxy-2-oxo-2H-pyran-6-yl)methyl]-2-methyl-2,3-dihydro-4H-chromen-4-one + 2,7-dihydroxy-5-[(4-hydroxy-2-oxo-2H-pyran-6-yl)methyl]-5-methyl-2,3-dihydro-4H-chromen-4-one + 16 CO2 + 16 H2O
   note: natural substrates
   ids: BRENDA BR50645
- 1-acylglycerophosphocholine O-acyltransferase (EC 2.3.1.23): docosahexaenoyl-CoA + 1-acyl-sn-glycero-3-phosphoethanolamine = CoA + 1-acyl-2-docosahexaenoyl-sn-glycero-3-phosphoethanolamine
   note: natural substrates, generic
   ids: BRENDA BS454388
- 2'-acyl-2-O-sulfo-trehalose (hydroxy)phthioceranyltransferase (EC 2.3.1.283): a (hydroxy)phthioceranyl-[(hydroxy)phthioceranic acid synthase] + 2'-palmitoyl/stearoyl-2-O-sulfo-alpha,alpha-trehalose = a 3'-(hydroxy)phthioceranyl-2'-palmitoyl/stearoyl-2-O-sulfo-alpha,alpha-trehalose + holo-[(hydroxy)phthioceranic acid synthase]
   note: natural substrates, generic
   ids: BRENDA BR52687
- phenolphthiocerol/phthiocerol/phthiodiolone dimycocerosyl transferase (EC 2.3.1.282): 2 a mycocerosyl-[mycocerosic acid synthase] + a phthiodiolone = a dimycocerosyl phthiodiolone + 2 holo-[mycocerosic acid synthase]
   note: natural substrates, generic
   ids: BRENDA BR52685
- protein acetyllysine N-acetyltransferase (EC 2.3.1.286): [protein]-N6-[1,1-(5-adenosylyl-alpha-D-ribose-1,2-di-O-yl)ethyl]-L-lysine + H2O = [protein]-L-lysine + 2''-O-acetyl-ADP-D-ribose
   note: natural substrates, protein
   ids: BRENDA BR52736
- glycerophospholipid arachidonoyl-transferase (CoA-independent) (EC 2.3.1.147): 1-organyl-2-arachidonoyl-sn-glycero-3-phosphocholine + 1-organyl-2-lyso-sn-glycero-3-phosphoethanolamine = 1-organyl-2-arachidonoyl-sn-glycero-3-phosphoethanolamine + 1-organyl-2-lyso-sn-glycero-3-phosphocholine
   note: natural substrates, generic
   ids: BRENDA BR1622
- meromycolic acid 3-oxoacyl-(acyl carrier protein) synthase II (EC 2.3.1.294): an ultra-long-chain di-unsaturated acyl-[acyl-carrier protein] + palmitoyl-[acyl-carrier protein AcpM] = an ultra-long-chain di-unsaturated 3-oxo-fatty acyl-[acyl-carrier protein] + CO2 + [acyl-carrier protein AcpM]
   note: natural substrates, generic
   ids: BRENDA BS448440
- meromycolic acid 3-oxoacyl-(acyl carrier protein) synthase II (EC 2.3.1.294): an ultra-long-chain di-unsaturated acyl-[acyl-carrier protein] + malonyl-[acyl-carrier protein AcpM] = an ultra-long-chain di-unsaturated 3-oxo-fatty acyl-[acyl-carrier protein] + CO2 + [acyl-carrier protein AcpM]
   note: natural substrates, generic
   ids: BRENDA BS448439
- meromycolic acid 3-oxoacyl-(acyl carrier protein) synthase I (EC 2.3.1.293): an ultra-long-chain mono-unsaturated acyl-[acyl-carrier protein] + palmitoyl-[acyl-carrier protein AcpM] = an ultra-long-chain mono-unsaturated 3-oxo-fatty acyl-[acyl-carrier protein] + CO2 + [acyl-carrier protein AcpM]
   note: natural substrates, generic
   ids: BRENDA BS448446
- meromycolic acid 3-oxoacyl-(acyl carrier protein) synthase I (EC 2.3.1.293): an ultra-long-chain mono-unsaturated acyl-[acyl-carrier protein] + malonyl-[acyl-carrier protein AcpM] = an ultra-long-chain mono-unsaturated 3-oxo-fatty acyl-[acyl-carrier protein] + CO2 + [acyl-carrier protein AcpM]
   note: natural substrates, generic
   ids: BRENDA BS448445
- arylamine N-acetyltransferase (EC 2.3.1.5): 4-nitrophenyl acetate + 4-aminobenzoic acid = 4-nitrophenol + N-acetyl-4-aminobenzoic acid
   note: natural substrates
   ids: BRENDA BS386150
- arylamine N-acetyltransferase (EC 2.3.1.5): 4-nitrophenyl acetate + 4-aminobiphenyl = 4-nitrophenol + N-acetyl-4-aminobiphenyl
   note: natural substrates
   ids: BRENDA BS386151
- arylamine N-acetyltransferase (EC 2.3.1.5): 4-nitrophenyl acetate + 4-amino-3-methylbenzoic acid = 4-nitrophenol + N-acetyl-4-amino-3-methylbenzoic acid
   note: natural substrates
   ids: BRENDA BS386149
- 1-acylglycerophosphatidylinositol O-acyltransferase (EC 2.3.1.B46): arachidonoyl-CoA + 1-acyl-lysophosphatidylinositol = CoA + 1-acyl-2-arachidonoyl-lysophosphatidylinositol
   note: natural substrates
   ids: BRENDA BS454337
- dolichol O-acyltransferase (EC 2.3.1.123): arachidonoyl-CoA + dolichol = CoA + dolichyl arachidonate
   note: natural substrates, polymer
   ids: BRENDA BS320393
- plasmalogen synthase (EC 2.3.1.25): arachidonoyl-CoA + 1-alkenyl-glycero-3-phosphorylcholine = CoA + 1-alkenyl-2-arachidonoyl-glycero-3-phosphorylcholine
   note: natural substrates, generic
   ids: BRENDA BS320747
- trehalose O-mycolyltransferase (EC 2.3.1.122): alpha,alpha-trehalose 6-mycolate + alpha,alpha-trehalose = alpha,alpha-trehalose + alpha,alpha-trehalose 6-mycolate
   note: natural substrates
   ids: BRENDA BS320386
- 1-acylglycerophosphocholine O-acyltransferase (EC 2.3.1.23): linoleoyl-CoA + 1-oleoyl-lysophosphatidylcholine = CoA + 1-oleoyl-2-linoleoyl-lysophosphatidylcholine
   note: natural substrates
   ids: BRENDA BS454410
- plasmalogen synthase (EC 2.3.1.25): linoleoyl-CoA + 1-alkenyl-glycero-3-phosphorylcholine = CoA + 1-alkenyl-2-linoleoyl-glycero-3-phosphorylcholine
   note: natural substrates, generic
   ids: BRENDA BS320746
- 1-acylglycerophosphocholine O-acyltransferase (EC 2.3.1.23): linoleoyl-CoA + 1-oleoyl-sn-glycero-3-phosphocholine = CoA + 1-oleoyl-2-linoleoyl-sn-glycero-3-phosphocholine
   note: natural substrates
   ids: BRENDA BS454411
- serine C-palmitoyltransferase (EC 2.3.1.50): myristoyl-CoA + L-serine = CoA + 2-amino-1-hydroxyhexadecan-3-one + CO2
   note: natural substrates
   ids: BRENDA BS321005
- poly[(R)-3-hydroxyalkanoate] polymerase (EC 2.3.1.304): 3-hydroxyacyl-CoA + [(R)-3-hydroxyacyl]n = [(R)-3-hydroxyacyl]n+1 + CoA
   note: natural substrates, generic, polymer
   ids: BRENDA BR48954
- Kdo2-lipid IVA acyltransferase (EC 2.3.1.241): a dodecanoyl-[acyl-carrier protein] + (3-deoxy-alpha-D-manno-oct-2-ulopyranosylonate)-(2->4)-(3-deoxy-alpha-D-manno-oct-2-ulopyranosylonate)-(2->6)-2-deoxy-2-[[(3R)-3-hydroxytetradecanoyl]amino]-3-O-[(3R)-3-hydroxytetradecanoyl]-4-O-phosphono-beta-D-glucopyranosyl-(1->6)-2-deoxy-3-O-[(3R)-3-hydroxytetradecanoyl]-2-[[(3R)-3-hydroxytetradecanoyl]amino]-1-O-phosphono-alpha-D-glucopyranose = (3-deoxy-alpha-D-manno-oct-2-ulopyranosylonate)-(2->4)-(3-deoxy-alpha-D-manno-oct-2-ulopyranosylonate)-(2->6)-2-deoxy-2-[[(3R)-3-(dodecanoyloxy)tetradecanoyl]amino]-3-O-[(3R)-3-hydroxytetradecanoyl]-4-O-phosphono-beta-D-glucopyranosyl-(1->6)-2-deoxy-3-O-[(3R)-3-hydroxytetradecanoyl]-2-[[(3R)-3-hydroxytetradecanoyl]amino]-1-O-phosphono-alpha-D-glucopyranose + an [acyl-carrier protein]
   note: natural substrates, protein
   ids: BRENDA BS427335
- [Wnt protein] O-palmitoleoyl transferase (EC 2.3.1.250): (9Z)-hexadec-9-enoyl-CoA + [Wnt1]-L-serine = CoA + [Wnt1]-O-(9Z)-hexadec-9-enoyl-L-serine
   note: natural substrates
   ids: BRENDA BS432542
- [Wnt protein] O-palmitoleoyl transferase (EC 2.3.1.250): (9Z)-hexadec-9-enoyl-CoA + [Wnt3a]-L-serine = CoA + [Wnt3a]-O-(9Z)-hexadec-9-enoyl-L-serine
   note: natural substrates
   ids: BRENDA BS432543
- [Wnt protein] O-palmitoleoyl transferase (EC 2.3.1.250): (9Z)-hexadec-9-enoyl-CoA + [Wnt3]-L-serine = CoA + [Wnt3]-O-(9Z)-hexadec-9-enoyl-L-serine
   note: natural substrates
   ids: BRENDA BS432544
- [Wnt protein] O-palmitoleoyl transferase (EC 2.3.1.250): (9Z)-hexadec-9-enoyl-CoA + [Wnt5a]-L-serine = CoA + [Wnt5a]-O-(9Z)-hexadec-9-enoyl-L-serine
   note: natural substrates
   ids: BRENDA BS432545
- [Wnt protein] O-palmitoleoyl transferase (EC 2.3.1.250): (9Z)-hexadec-9-enoyl-CoA + [Wnt5]-L-serine = CoA + [Wnt5]-O-(9Z)-hexadec-9-enoyl-L-serine
   note: natural substrates
   ids: BRENDA BS432546
- [Wnt protein] O-palmitoleoyl transferase (EC 2.3.1.250): (9Z)-hexadec-9-enoyl-CoA + [WntWg]-L-serine = CoA + [WntWg]-O-(9Z)-hexadec-9-enoyl-L-serine
   note: natural substrates
   ids: BRENDA BS432547